Organism: Mesorhizobium japonicum (strain LMG 29417 / CECT 9101 / MAFF 303099) (Mesorhizobium loti (strain MAFF 303099))

Sub-pathway: UDP from UMP (UMPK route)
Step 1 of 1: Uridylate kinase, gene pyrH (mll0643), UniProt Q98MB7, EC 2.7.4.22
  UMP + ATP = UDP + ADP [RHEA:24400]
  Regulation: Inhibited by UTP.
  Location: Cytoplasm
  Function: Catalyzes the reversible phosphorylation of UMP to UDP.
  Evidence for the pathway: by sequence model

Sub-pathway: CTP from UDP
Step 2 of 2: CTP synthase, gene pyrG (mll0606), UniProt Q98MF0, EC 6.3.4.2
  UTP + L-glutamine + ATP + H2O = CTP + L-glutamate + ADP + phosphate + 2 H(+) [RHEA:26426]
  L-glutamine + H2O = L-glutamate + NH4(+) [RHEA:15889]
  UTP + NH4(+) + ATP = CTP + ADP + phosphate + 2 H(+) [RHEA:16597]
  Regulation: Allosterically activated by GTP, when glutamine is the substrate; GTP has no effect on the reaction when ammonia is the substrate. The allosteric effector GTP functions by stabilizing the protein conformation that binds the tetrahedral intermediate(s) formed during glutamine hydrolysis. Inhibited by the product CTP, via allosteric rather than competitive inhibition.
  Evidence for the pathway: by sequence model

Pathway: CTP biosynthesis via de novo pathway (pyrimidine metabolism) in Mesorhizobium japonicum (strain LMG 29417 / CECT 9101 / MAFF 303099) (Mesorhizobium loti (strain MAFF 303099)).
